Reaction: Pyruvate + 2,2-Dialkylglycine <-> L-Alanine + CO2 + Dialkyl ketone (SABIO-RK)
KEGG Reaction: R03854